L-alanyl-AMB-L-alanyl-AmbE (cpd36052) in ModelSEED biochemistry

formula C25H44N6O12PR2S, charge 1; SMILES *[NH2+][C@@H](COP(=O)([O-])OCC(C)(C)[C@@H](O)C(=O)NCCC(=O)NCCSC(=O)[C@H](C)NC(=O)[C@H](/C=C/OC)NC(=O)[C@H](C)[NH3+])C(*)=O

Synonyms: L-alanyl-(2S,3E)-amino-4-methoxy-but-3-enoyl-L-alanyl-[AmbE non-ribosomal peptide synthase]

MetaCyc L-alanyl-AMB-L-alanyl-AmbE

Formed in:
- L-alanyl-L-glutamyl-L-alanyl-AmbE <=> L-alanyl-AMB-L-alanyl-AmbE (rxn45506)
Consumed in:
- H2O + L-alanyl-AMB-L-alanyl-AmbE <=> H+ + ACP + L-alanyl-(2S,3E)-amino-4-methoxy-but-3-enoyl-L-alanine (rxn41509)